Pathway: L-threonine biosynthesis
Organism: Salmonella dublin (strain CT_02021853)

Class: Amino-acid biosynthesis

Sub-pathway: L-threonine from L-aspartate
Step 4 of 5: Homoserine kinase, gene thrB (SeD_A0003), UniProt B5FH97, EC 2.7.1.39
  L-homoserine + ATP = O-phospho-L-homoserine + ADP + H(+) [RHEA:13985]
  Location: Cytoplasm
  Evidence for the pathway: by sequence model
